Complex: PDC-GNGT1-GNB1 complex
Organism: Mammalia
Source: CORUM 5.0

Subunits:
- GNB1
- GNGT1
- PDC